Meiosis

Organism: Homo sapiens
Source: Reactome R-HSA-1500620

Part of: Cell Cycle; Reproduction
Sub-pathways:
- Meiotic recombination
- Meiotic synapsis

During meiosis the replicated chromosomes of a single diploid cell are segregated into 4 haploid daughter cells by two successive divisions, meiosis I and meiosis II. In meiosis I, the distinguishing event of meiosis, pairs (bivalents) of homologous chromosomes in the form of sister chromatids are paired by synapsis along their regions of homologous DNA (Yang and Wang 2009), and then segregated, resulting in haploid daughters containing sister chromatids paired at their centromeres (Cohen et al. 2006, Handel and Schimenti 2010). The sister chromatids are then separated and segregated during meiosis II.
Recombination between chromosomal homologues but not between sister chromatids occurs during prophase of meiosis I (Inagaki et al. 2010). Though hundreds of recombination events are initiated, most are resolved without crossovers and only tens proceed to become crossovers. In mammals recombination events are required between homologues for normal pairing, synapsis, and segregation.
References, PMID: 20364103, 18948708, 20051984, 16543383

Members (sub-pathways included) (89): ACD, ATM, ATR, BLM, BRCA1, BRCA2, CDK2, CDK4, DIDO1, DMC1, FIGNL1, FIRRM, FKBP6, H2AB1, H2AC14, H2AC18, H2AC20, H2AC4, H2AC6, H2AC7, H2AJ, H2AX, H2AZ2, H2BC1, H2BC11, H2BC12, H2BC12L, H2BC13, H2BC14, H2BC15, H2BC17, H2BC21, H2BC26, H2BC3, H2BC4, H2BC5, H2BC9, H3-3A, H3-4, H3C1, H3C15, H4C1, HSPA2, LMNA, LMNB1, MLH1, MLH3, MND1, MRE11, MSH4, MSH5, NBN, POT1, PRDM9, PSMC3IP, RAD21, RAD50, RAD51, RAD51C, RBBP8, REC8, RPA1, RPA2, RPA3, SMC1A, SMC1B, SMC3, SPO11, STAG1, STAG2, STAG3, SUN1, SUN2, SYCE1, SYCE2, SYCE3, SYCP1, SYCP2, SYCP3, SYNE1, SYNE2, TERF1, TERF2, TERF2IP, TEX12, TEX15, TINF2, TOP3A, UBE2I